MNXR94996: 4-Aminobenzoate transport via symport

Reaction: PMF [side 1] + 4-aminobenzoate [side 1] = PMF [side 2] + 4-aminobenzoate [side 2]
Mass and charge balanced. Transport between compartments.

The same reaction in each source database:
- BiGG 4ABZt2r (4-Aminobenzoate transport via symport): 4-Aminobenzoate [cytosol] + H+ [cytosol] = H+ [extracellular] + 4-Aminobenzoate [extracellular]
- ModelSEED rxn10421 (4-Aminobenzoate mitochondrial transport via symport; 4-Aminobenzoate transport via symport; 4ABZt2r): H+ [outside] + ABEE [outside] = H+ [inside] + ABEE [inside]
- VMH 4ABZt2: h [extracellular] + 4-Aminobenzoate [extracellular] => h [cytosol] + 4-Aminobenzoate [cytosol]
- VMH 4ABZt2pp: h [periplasm] + 4-Aminobenzoate [periplasm] => h [cytosol] + 4-Aminobenzoate [cytosol]
- VMH 4ABZt2r: h [extracellular] + 4-Aminobenzoate [extracellular] => h [cytosol] + 4-Aminobenzoate [cytosol]
